Organism: Homo sapiens

Subunits:
MAGUK p55 subfamily member 5 (MPP5, UniProt Q8N3R9). May play a role in tight junctions biogenesis and in the establishment of cell polarity in epithelial cells. May modulate SC6A1/GAT1-mediated GABA uptake by stabilizing the transporter. Required for localization of EZR to the apical membrane of parietal cells and may play a role in the dynamic remodeling of the apical cytoskeleton (By similarity).
Partitioning defective 3 homolog (PARD3, UniProt Q8TEW0). Adapter protein involved in asymmetrical cell division and cell polarization processes. Seems to play a central role in the formation of epithelial tight junctions. Targets the phosphatase PTEN to cell junctions. Association with PARD6B may prevent the interaction of PARD3 with F11R/JAM1, thereby preventing tight junction assembly. The PARD6-PARD3 complex links GTP-bound Rho small GTPases to atypical protein kinase C proteins. Required for establishment of neuronal polarity and normal axon formation in cultured hippocampal neurons
Partitioning defective 6 homolog alpha (PARD6A, UniProt Q9NPB6). Adapter protein involved in asymmetrical cell division and cell polarization processes. Probably involved in the formation of epithelial tight junctions. Association with PARD3 may prevent the interaction of PARD3 with F11R/JAM1, thereby preventing tight junction assembly. The PARD6-PARD3 complex links GTP-bound Rho small GTPases to atypical protein kinase C proteins

Enzyme or complex: PAR3-PAR6-PALS1 complex